MNXR151138: peptidase 1 (mite)

Reaction: a peptidase 1 substrate (MNXM1089802) + H2O (WATER) = 2 H(+) (MNXM1) + 2 C-terminal proteinogenic amino-acid residue (MNXM729060)
Mass and charge balanced.
Compounds:
- a peptidase 1 substrate (MNXM1089802; metacycM:Peptidase-1-Substrates), C4H4N2O3*4, charge 0, SMILES [*]N[C@@H]([*])C(=O)N[C@@H]([*])C(=O)O[*]
- H2O (WATER; mnx:WATER), H2O, charge 0, SMILES [H]O[H]
- H(+) (MNXM1; mnx:PROTON), H, charge 1, SMILES [H+]
- C-terminal proteinogenic amino-acid residue (MNXM729060; chebi:90782), C2H2NO2*2, charge -1, SMILES [*]N[C@@H]([*])C(=O)[O-]
EC numbers: 3.4.22.65 (peptidase 1 (mite))

The same reaction in each source database:
- MetaCyc 3.4.22.65-RXN: a peptidase 1 substrate + H2O => 2 a peptide + 2 H+
